[Acetyl-CoA carboxylase] phosphate (cpd11832) in ModelSEED biochemistry

formula C4H5N2O6PR2, charge -2, mass 211.0; SMILES *NC(=O)[C@H](COP(=O)([O-])[O-])NC(*)=O

KEGG C01247; MetaCyc CPD-8561

Formed in:
- ATP + [Acetyl-CoA carboxylase] <=> ADP + H+ + [Acetyl-CoA carboxylase] phosphate (rxn06355, EC 2.7.11.27)
Consumed in:
- H2O + [Acetyl-CoA carboxylase] phosphate <=> Phosphate + [Acetyl-CoA carboxylase] (rxn06356, EC 3.1.3.44)